A biochemical reaction

[Equation]
Pyrrole-2-carbonyl-[pcp] + 2 FADH2 + 2 Cl- + 2 Oxygen <=> 4,5-Dichloro-1H-pyrrole-2-carbonyl-[peptidyl-carrier protein] + 2 FAD + 4 H2O

[Compounds]
  H2O (C00001, H2O)
  Oxygen (C00007, O2)
  FAD (C00016, C27H33N9O15P2)
  Cl- (C00698, Cl)
  FADH2 (C01352, C27H35N9O15P2)
  Pyrrole-2-carbonyl-[pcp] (C12483, C5H4NOSR)
  4,5-Dichloro-1H-pyrrole-2-carbonyl-[peptidyl-carrier protein] (C21856)

Name of this reaction: 1H-pyrrole-2-carbonyl-[peptidyl-carrier protein]:FADH2 oxidoreductase (chlorinating)
KEGG reaction R12023

[Enzymes]
  1H-pyrrole-2-carbonyl-[peptidyl-carrier protein] chlorinase (EC 1.14.19.56)

[Comment]
  two-step reaction (see R12021+R12022)

[Cross-references]
  RHEA: 56383
